OptFlux repository model iTO977: Methionine Metabolism
Organism: Saccharomyces cerevisiae S288C
3 reactions and 3 genes.

reaction | equation | compartment | EC | gene rule | PMID
metb1 | O-acetyl-L-homoserine_C6H11NO4 + L-cysteine_C3H7NO2S <-> L-cystathionine_C7H14N2O4S + acetate_C2H4O2 | cytoplasm | - | STR2 | -
cystathionine b-lyase | L-cystathionine_C7H14N2O4S -> pyruvate_C3H4O3 + L-Homocysteine_C4H9NO2S + NH3_H3N | cytoplasm | - | STR3 | -
5'-methylthioadenosine phosphorylase | phosphate_H3O4P + 5-Methylthioadenosine_C11H15N5O3S -> 5-methylthio-5-deoxy-D-ribose 1-phosphate_C6H13O7PS + adenine_C5H5N5 | cytoplasm | - | MEU1 | -